MNXR186064: reaction in the MetaNetX namespace

Reaction: 2 glutathione + Ox-Glutaredoxins = Red-Glutaredoxins
Not balanced or not checked.
Compounds:
- glutathione (MNXM490899; chebi:57925), C10H16N3O6S, charge -1, SMILES [NH3+][C@@H](CCC(=O)N[C@@H](CS)C(=O)NCC(=O)[O-])C(=O)[O-]
- Ox-Glutaredoxins (MNXM733040; seedM:cpd27732), C10H14N5O4S2*4, charge 1, SMILES [*]NC(=O)C1CSSCC([NH2+][*])C(=O)NC([*])C(=O)NC([*])C(=O)N1
- Red-Glutaredoxins (MNXM738116; seedM:cpd28057), C10H14N5O4S2*4, charge -1, SMILES [*]NC(=O)C(C[S-])NC(=O)C([*])NC(=O)C([*])NC(=O)C(C[S-])[NH2+][*]

The same reaction in each source database:
- ModelSEED rxn45034: 2 GSH + Ox-Glutaredoxins = Red-Glutaredoxins
